Caption: PAL, phenylalanine ammonia-lyase; C4H, cinnamate 4-hydroxylase; 4CL, 4-coumaryl-CoA ligase; RAS, hydroxycinnamoyl-CoA:hydroxyphenyllactate hydroxycinnamoyl transferase.
Paper: Metabolomics Analysis and Biosynthesis of Rosmarinic Acid in Agastache rugosa Kuntze Treated with Methyl Jasmonate. Yeon Bok Kim, et al. PLoS One. 2013;8(5):e64199. PMC3665811, F1
Pathway figure: Metabolomics Analysis and Biosynthesis of Rosmarinic Acid in Agastache rugosa Kuntze Treated with Methyl Jasmonate
